Rap1a in advanced glycation end product/the receptor for advanced glycation end product signaling
Molecular mechanisms of AGE/RAGE-mediated fibrosis in the diabetic heart. Jia Zhao, et al. World J Diabetes. 2014 Dec 15;5(6):860-867. PMC4265872, Figure 1

Rap1a in advanced glycation end product/the receptor for advanced glycation end product signaling. A potential role for Rap1a as a molecular switch mediating the AGE/RAGE signaling pathway in type 2 diabetes mellitus. Increased Rap1a activity may stimulate PKC-ζ to further promote matrix accumulation, RAGE expression and fibroblast differentiation to myofibroblasts. AGE: Advanced glycation end product; RAGE: The receptor for AGE; ECM: Extracellular matrix; cAMP: Cyclic AMP; GAP: GTPase-activating protein; PKC-ζ: The ζ isotype of protein kinase C; MAPK: Mitogen-activated protein kinase; ERK: Extracellular signal-regulated kinase.

Automatic matches of the figure's words to Homo sapiens gene names (unchecked): PRKCZ, PRKCB, PRKD3, PRKCA, MAPK3, MAPK8, RAPGEF3, MAPK1, MAPK14, PRKCQ, PRKCE, PRKCG, MAPK12, MAPK13, RAPGEF1, MAPK11, PRKCH, PRKCD, RAPGEF2, MAPK9, PRKCI, MAPK10, AGER
